EC 3.2.1.140: lacto-N-biosidase

Other names: oligosaccharide lacto-N-biosylhydrolase
Class: Hydrolases (EC 3.-.-.-) > Glycosylases (EC 3.2.-.-) > Glycosidases, i.e. enzymes hydrolyzing O- and S-glycosyl compounds (EC 3.2.1.-)
Reaction catalysed:
- beta-D-Gal-(1->3)-beta-D-GlcNAc-(1->3)-beta-D-Gal-(1->4)-D-Glc + H2O = beta-D-galactosyl-(1->3)-N-acetyl-D-glucosamine + lactose
Rhea reactions: beta-D-Gal-(1->3)-beta-D-GlcNAc-(1->3)-beta-D-Gal-(1->4)-D-Glc + H2O = beta-D-galactosyl-(1->3)-N-acetyl-D-glucosamine + lactose (RHEA:21568)
Comments:
- The enzyme from Streptomyces specifically hydrolyzes the terminal lacto-N-biosyl residue (beta-D-Gal-(1->3)-D-GlcNAc) from the non-reducing end of oligosaccharides with the structure beta-D-Gal-(1->3)-beta-D-GlcNAc-(1->3)-beta-D-Gal-(1->R).
- Lacto-N-hexaose (beta-D-Gal-(1->3)-beta-D-GlcNAc-(1->3)-beta-D-Gal-(1->3)-beta-D-GlcNAc-(1->3)-beta-D-Gal-(1->4)-D-Glc) is hydrolyzed to form first lacto-N-tetraose plus lacto-N-biose, with the subsequent formation of lactose.
- Oligosaccharides in which the non-reducing terminal Gal or the penultimate GlcNAc are replaced by fucose or sialic acid are not substrates.
- Asialo GM1 tetraose (beta-D-Gal-(1->3)-beta-D-GalNAc-(1->3)-beta-D-Gal-(1->4)-D-Glc) is hydrolyzed very slowly, but lacto-N-neotetraose (beta-D-Gal-(1->4)-beta-D-GalNAc-(1->3)-beta-D-Gal-(1->4)-D-Glc) is not a substrate.
Cofactors recorded on its proteins: Ca(2+) (1), Mg(2+) (1)

Swiss-Prot proteins (7 in 7 organisms):
- Aquimarina sp. (strain TRL1): HN014_05325 (P0DY29)
- Bifidobacterium bifidum (strain DSM 20082 / JCM 1254 / BCRC 11844 / KCTC 3440 / E319f (Variant a)): lnbB (B3TLD6)
- Bifidobacterium longum subsp. longum (strain ATCC 15707 / DSM 20219 / JCM 1217 / NCTC 11818 / E194b): lnbX (P0DW93)
- Paludibaculum fermentans: IRI77_04675 (A0A7S7NT01)
- Parabacteroides distasonis: HHO38_02500 (A0A7L5EB83)
- Planctomycetales bacterium (strain ZRK34): HED60_03330 (P0DY30)
- Treponema denticola (strain ATCC 35405 / DSM 14222 / CIP 103919 / JCM 8153 / KCTC 15104): TDE_1723 (Q73LY9)
